EC 3.4.16.4: serine-type D-Ala-D-Ala carboxypeptidase (BRENDA) (part 3 of 4)
Reaction: Preferential cleavage: (Ac)2-L-Lys-D-Ala-/-D-Ala. Also transpeptidation of peptidyl-alanyl moieties that are N-acyl substituents of D-alanine

Morlot, C.; Noirclerc-Savoye, M.; Zapun, A.; Dideberg, O.; Vernet, T. The D,D-carboxypeptidase PBP3 organizes the division process of Streptococcus pneumoniae (2004), Mol. Microbiol., 51, 1641-1648.
Organisms: Streptococcus pneumoniae
Localisation: cell surface (PBP3 is evenly distributed on both hemispheres but absent at the equator, the site of future division)
Variants: PBP3 mutant, rings of high-molecular-weight PBPs and that of FtsZ are no longer co-localized, the co-ordination is necessary for membrane invagination
Cloning: expression in Escherichia coli MC1061
Names used: DD-Carboxypeptidase; PBP3; penicillin-binding protein

Scheffers, D.J.; Jones, L.J.F.; Errington, J. Several distinct localization patterns for penicillin-binding proteins in Bacillus subtilis (2004), Mol. Microbiol., 51, 749-764.
Organisms: Bacillus subtilis
Substrates and products: bocillin FL -> ?
Localisation: cell wall (GFP-PBP5 localizes to the septum and in concentrated spots along the lateral wall)
Cloning: expression in Escherichia coliDH5alpha
Names used: DD-Carboxypeptidase; PBP5; penicillin-binding protein

Rhazi, N.; Delmarcelle, M.; Sauvage, E.; Jacquemotte, F.; Devriendt, K.; Tallon, V.; Ghosez, L.; Frere, J.M. Specificity and reversibility of the transpeptidation reaction catalyzed by the Streptomyces R61 D-Ala-D-Ala peptidase (2005), Protein Sci., 14, 2922-2928.
Organisms: Streptomyces sp. R61
Substrates and products: Ac2-L-Lys-D-Ala-Gly-L-Ala -> ? (poor substrate, but hydrolysis was significant); Ac2-L-Lys-D-Ala-Gly-L-Gln -> ? (poor substrate, but hydrolysis was significant); Ac2-L-Lys-D-Ala-Gly-L-Gln + Gly-L-Ala <=> Ac2-L-Lys-D-Ala-Gly-L-Ala + ? (transpeptidation); Ac2-L-Lys-D-Ala-Gly-L-Leu -> ? (poor substrate, but hydrolysis was significant); Ac2-L-Lys-D-Ala-Gly-L-Leu + D-alanine <=> Ac2-L-Lys-D-Ala-D-Ala + ? (transpeptidation); S2a + D-alanine -> ?; S2a + D-leucine -> ?; S2a + D-phenylalanine -> ?; S2a + Gly-Gly -> ?; S2a + Gly-Gly-Gly -> ?; S2a + Gly-L-Ala -> ?; S2a + Gly-L-Gln -> ?; S2a + Gly-L-Leu -> ? (one of the most efficient acceptors)
Inhibitors (-): ayercillin (dipeptide-releasing activity is penicillin sensitive)
Names used: D-Ala-D-Ala peptidase; DD-peptidase

Fraipont, C.; Sapunaric, F.; Zervosen, A.; Auger, G.; Devreese, B.; Lioux, T.; Blanot, D.; Mengin-Lecreulx, D.; Herdewijn, P.; van Beeumen, J.; Frere, J.M.; Nguyen-Disteche, M. Glycosyl transferase activity of the Escherichia coli penicillin-binding protein 1b: specificity profile for the substrate (2006), Biochemistry, 45, 4007-4013.
Organisms: Escherichia coli
Natural substrates and products: the glycosyl transferase of PBP1b catalyzes the assembly of lipid-transported N-acetylglucosaminyl-beta-1,4-N-acetylmuramoyl-L-Ala-gamma-D-Glu-meso-diaminopimelyl-D-Ala-D-Ala units; product: linear peptidoglycan chains
Inhibitors (-): Moenomycin (inhibits the glycosyl transferase activity); Vancomycin (vancomycin derivatives inhibit the glycosyl transferase activity)
Localisation: membrane
Storage: -20°C, Tris-HCl buffer, pH 7.5, 0.7% CHAPS, 0.5 M NaCl
Cloning: for expression in Escherichia coli BL21DE3 cells
Purification: using Ni-NTA affinity chromatography
Application: medicine (PBP1b could be a target for antibacterial agents)
Names used: PBP1b; penicillin-binding protein 1B

Todd, J.A.; Ellar, D.J. Identification of penicillin-binding protein 5a of Bacillus megaterium KM as a DD-carboxypeptidase (1983), Biochem. J., 214, 653-655.
Organisms: Priestia megaterium, Priestia megaterium KM / ATCC 13632
Protein: two isozymes penicillin-binding protein 5 and penicillin-binding protein 5a [Priestia megaterium, Priestia megaterium KM / ATCC 13632]
Natural substrates and products: UDP-MurNAc-L-Ala-D-Glu-L-Lys-D-Ala-D-Ala + H2O -> D-Ala + UDP-MurNAc-L-Ala-D-Glu-L-Lys-D-Ala (i.e. UDP-N-acetylmuraminoyl-pentapeptide, release of D-alanine from UDPMurNAc-pentapeptide substrate) [Priestia megaterium, Priestia megaterium KM / ATCC 13632]
Metals and ions: Mg2+ (required) [Priestia megaterium]
Inhibitors (-): 4-chloromercuribenzoate (complete inhibition at 1 mM) [Priestia megaterium]; benzylpenicillin (80% inhibition at 0.1 mg/ml) [Priestia megaterium]; cefmetazole [Priestia megaterium]; Methicillin [Priestia megaterium]; nocardicin A [Priestia megaterium]; penicillin (the enzyme is sensitive to inhibition, penicillin-binding profile during development of spores, overview) [Priestia megaterium]
Source tissue: during endospore development in Bacillus megaterium strain KM, unique sporulation-specific penicillin-binding proteins are synthesized and inserted into the forespore membranes, vegetative and stage-V forespore membrane DD-carboxypeptidase, penicillin-binding profile, overview [Priestia megaterium]
Subunits: enzyme peptide mapping [Priestia megaterium]
pH optimum: 5.4 (vegetative and stage-V forespore membrane DD-carboxypeptidase) [Priestia megaterium]
Temperature optimum: 37 °C (assay at) [Priestia megaterium]
Names used: DD-Carboxypeptidase [Priestia megaterium]; penicillin-binding protein 5 [Priestia megaterium]; penicillin-binding protein 5a [Priestia megaterium]

Chang, Y.P.; Tseng, M.J.; Chu, Y.H. Using surface plasmon resonance to directly measure slow binding of low-molecular mass inhibitors to a VanX chip (2006), Anal. Biochem., 359, 63-71.
Organisms: Escherichia coli
Natural substrates and products: D-Ala-D-Ala + H2O -> D-Ala + D-Ala
Substrates and products: D-Ala-D-Phe + H2O -> D-Ala + D-Phe; D-Ala-D-Trp + H2O -> D-Ala + D-Trp; D-Ala-D-Tyr + H2O -> D-Ala + D-Tyr
Metals and ions: Zn2+
Inhibitors (-): D-Ala(P,O)D-Ala (acts as slow binding inhibitor); D-Ala(P,O)D-Phe (acts as slow binding inhibitor)
Localisation: cell wall
Molecular weight: 24000 Da (determined by SDS-PAGE)
Cloning: into the pMAL-c2X vector for expression in Escherichia coli JM109 cells
Purification: using an amylose affinity column, the MBP-tag is removed by factor Xa cleavage
Application: medicine (VanX, being a required enzyme for bacterial antibiotic resistance, should be a key target in circumventing clinical vancomycin resistance)
Names used: D,D-dipeptidase; serine-type D-Ala-D-Ala carboxypeptidase; VanX

Adediran, S.A.; Kumar, I.; Pratt, R.F. Deacylation transition states of a bacterial DD-peptidase (2006), Biochemistry, 45, 13074-13082.
Organisms: Streptomyces sp. R61
Substrates and products: (2R)-2-[[N-(phenylacetyl)glycyl]sulfanyl]propanoic acid + H2O -> ?; 3-[[N-(phenylacetyl)-D-alanyl]oxy]benzoic acid + H2O -> ?; 3-[[N-(phenylacetyl)glycyl]oxy]benzoic acid + H2O -> ?; glycyl-S-(3-[[(1R)-2-[[(1R)-1-carboxyethyl]amino]-1-methyl-2-oxoethyl]amino]-3-oxopropyl)-L-cysteine + H2O -> ?; glycyl-S-(3-[[(1R)-2-[[(1R)-1-carboxyethyl]sulfanyl]-1-methyl-2-oxoethyl]amino]-3-oxopropyl)-L-cysteine + H2O -> ?; N,N'-diacetyl-L-lysyl-D-alanyl-D-alanine + H2O -> ?; N-[(6S)-6-carboxy-6-(glycylamino)hexanoyl]-D-alanyl-D-alanine + H2O -> ?
Inhibitors (-): D-alpha-phenylpropionate; D-hexahydromandelate; D-mandelate; D-phenyllactate; glycolyl-L-Phe
Ki: 7 mM for D-hexahydromandelate (substrate glycyl-S-(3-[[(1R)-2-[[(1R)-1-carboxyethyl]sulfanyl]-1-methyl-2-oxoethyl]amino]-3-oxopropyl)-L-cysteine); 11.6 mM for D-mandelate (substrate (2R)-2-[[N-(phenylacetyl)glycyl]sulfanyl]propanoic acid); 11.6 mM for D-mandelate (substrate 3-[[N-(phenylacetyl)-D-alanyl]oxy]benzoic acid); 11.6 mM for D-mandelate (substrate 3-[[N-(phenylacetyl)glycyl]oxy]benzoic acid); 11.6 mM for D-mandelate (substrate glycyl-S-(3-[[(1R)-2-[[(1R)-1-carboxyethyl]sulfanyl]-1-methyl-2-oxoethyl]amino]-3-oxopropyl)-L-cysteine); 15.5 mM for D-alpha-phenylpropionate (glycyl-S-(3-[[(1R)-2-[[(1R)-1-carboxyethyl]sulfanyl]-1-methyl-2-oxoethyl]amino]-3-oxopropyl)-L-cysteine); 17.8 mM for D-phenyllactate (substrate glycyl-S-(3-[[(1R)-2-[[(1R)-1-carboxyethyl]sulfanyl]-1-methyl-2-oxoethyl]amino]-3-oxopropyl)-L-cysteine); 19.3 mM for glycolyl-L-Phe (substrate glycyl-S-(3-[[(1R)-2-[[(1R)-1-carboxyethyl]sulfanyl]-1-methyl-2-oxoethyl]amino]-3-oxopropyl)-L-cysteine)
KM: 0.0041 mM for glycyl-S-(3-[[(1R)-2-[[(1R)-1-carboxyethyl]sulfanyl]-1-methyl-2-oxoethyl]amino]-3-oxopropyl)-L-cysteine; 0.0079 mM for N-[(6S)-6-carboxy-6-(glycylamino)hexanoyl]-D-alanyl-D-alanine; 0.26 mM for glycyl-S-(3-[[(1R)-2-[[(1R)-1-carboxyethyl]amino]-1-methyl-2-oxoethyl]amino]-3-oxopropyl)-L-cysteine; 0.76 mM for 3-[[N-(phenylacetyl)glycyl]oxy]benzoic acid; 1 mM for (2R)-2-[[N-(phenylacetyl)glycyl]sulfanyl]propanoic acid; 1.37 mM for 3-[[N-(phenylacetyl)-D-alanyl]oxy]benzoic acid; 9.8 mM for N,N'-diacetyl-L-lysyl-D-alanyl-D-alanine
kcat: 1.51 s-1 for 3-[[N-(phenylacetyl)glycyl]oxy]benzoic acid; 5.7 s-1 for (2R)-2-[[N-(phenylacetyl)glycyl]sulfanyl]propanoic acid; 31 s-1 for 3-[[N-(phenylacetyl)-D-alanyl]oxy]benzoic acid; 34.5 s-1 for N,N'-diacetyl-L-lysyl-D-alanyl-D-alanine; 48 s-1 for glycyl-S-(3-[[(1R)-2-[[(1R)-1-carboxyethyl]amino]-1-methyl-2-oxoethyl]amino]-3-oxopropyl)-L-cysteine; 69 s-1 for N-[(6S)-6-carboxy-6-(glycylamino)hexanoyl]-D-alanyl-D-alanine; 81 s-1 for glycyl-S-(3-[[(1R)-2-[[(1R)-1-carboxyethyl]sulfanyl]-1-methyl-2-oxoethyl]amino]-3-oxopropyl)-L-cysteine
pH optimum: 7.5 (kinetic measurements)
Temperature optimum: 25 °C (kinetic measurements)
Application: medicine (DD-peptidases are targets for antibiotic designs)
Names used: DD-peptidase; PBP; penicillin-binding protein; transpeptidase

Josephine, H.R.; Charlier, P.; Davies, C.; Nicholas, R.A.; Pratt, R.F. Reactivity of penicillin-binding proteins with peptidoglycan-mimetic beta-lactams: whats wrong with these enzymes? (2006), Biochemistry, 45, 15873-15883.
Organisms: Actinomadura sp. R39, Escherichia coli, Streptococcus pneumoniae, Streptomyces sp. R61
Inhibitors (-): (5R,6R)-6-[[(6S)-6-carboxy-6-(glycylamino)hexanoyl]amino]-3,3-dimethyl-7-oxo-4-thia-1-azabicyclo[3.2.0]heptane-2-carboxylic acid [Streptomyces sp. R61]; (6R,7R)-3-[(acetyloxy)methyl]-7-[(6S)-6-carboxy-6-(glycylamino)hexanoyl]amino-8-oxo-5-thia-1-azabicyclo[4.2.0]oct-2-ene-2-carboxylic acid [Streptomyces sp. R61]; 6-beta(alpha-N-acetyl-L-lysyl)-aminopenicillanic acid [Streptococcus pneumoniae]; 6-beta(D-alpha-aminopimelyl)-aminopenicillanic acid [Actinomadura sp. R39, Escherichia coli]; 6-beta(D-alpha-aminosuberyl)-aminopenicillanic acid [Actinomadura sp. R39, Escherichia coli]; 6-beta(N-acetyl-L-alanyl-gamma-D-glutamyl-L-alanyl)-aminopenicillanic acid [Escherichia coli]; 7-beta(alpha-N-acetyl-L-lysyl)-aminocephalosporanic acid [Streptococcus pneumoniae]; 7-beta(D-alpha-aminopimelyl)-aminocephalosporanic acid [Actinomadura sp. R39, Escherichia coli]; benzylpenicillin [Actinomadura sp. R39, Escherichia coli, Streptococcus pneumoniae, Streptomyces sp. R61]; cephalothin [Actinomadura sp. R39, Escherichia coli, Streptococcus pneumoniae, Streptomyces sp. R61]
Ki: Ki (5R,6R)-6-[[(6S)-6-carboxy-6-(glycylamino)hexanoyl]amino]-3,3-dimethyl-7-oxo-4-thia-1-azabicyclo[3.2.0]heptane-2-carboxylic acid, 15000000 s-1 * M-1 [Streptomyces sp. R61]; Ki (6R,7R)-3-[(acetyloxy)methyl]-7-[(6S)-6-carboxy-6-(glycylamino)hexanoyl]amino-8-oxo-5-thia-1-azabicyclo[4.2.0]oct-2-ene-2-carboxylic acid, 560000 s-1 * M-1 [Streptomyces sp. R61]; Ki 6-beta(alpha-N-acetyl-L-lysyl)-aminopenicillanic acid, 12000 s-1 * M-1 [Streptococcus pneumoniae]; Ki 6-beta(alpha-N-acetyl-L-lysyl)-aminopenicillanic acid, 3900 s-1 * M-1 [Streptococcus pneumoniae]; Ki 6-beta(alpha-N-acetyl-L-lysyl)-aminopenicillanic acid, 95 s-1 * M-1 [Streptococcus pneumoniae]; Ki 6-beta(D-alpha-aminopimelyl)-aminopenicillanic acid, 6800000 s-1 * M-1 [Actinomadura sp. R39]; Ki 6-beta(D-alpha-aminosuberyl)-aminopenicillanic acid, 2850000 s-1 * M-1 [Actinomadura sp. R39]; Ki 7-beta(alpha-N-acetyl-L-lysyl)-aminocephalosporanic acid, 34 s-1 * M-1 [Streptococcus pneumoniae]; Ki 7-beta(D-alpha-aminopimelyl)-aminocephalosporanic acid, 11000000 s-1 * M-1 [Actinomadura sp. R39]; Ki benzylpenicillin, 13000 s-1 * M-1 [Streptococcus pneumoniae]; Ki benzylpenicillin, 13700 s-1 * M-1 [Streptomyces sp. R61]; Ki benzylpenicillin, 30000 s-1 * M-1 [Streptococcus pneumoniae]; Ki benzylpenicillin, 300000 s-1 * M-1 [Actinomadura sp. R39]; Ki cephalothin, 1400 s-1 * M-1 [Streptomyces sp. R61]; Ki cephalothin, 65000 s-1 * M-1 [Actinomadura sp. R39]; Ki cephalothin, 91000 s-1 * M-1 [Streptococcus pneumoniae]
Localisation: cell membrane (attached to the outer leaflet of the cell membrane) [Escherichia coli, Streptococcus pneumoniae, Streptomyces sp. R61, Actinomadura sp. R39]
pH optimum: 7 [Streptococcus pneumoniae]; 7.7 [Actinomadura sp. R39]; 8 [Escherichia coli]; 8.5 [Escherichia coli]
Temperature optimum: 37 °C [Escherichia coli, Streptococcus pneumoniae, Actinomadura sp. R39]
Names used: DD-peptidase [Escherichia coli, Streptococcus pneumoniae, Streptomyces sp. R61, Actinomadura sp. R39]; PBP 2 [Escherichia coli]; PBP 3 [Streptococcus pneumoniae]; PBP 5 [Escherichia coli]; PBP1b [Streptococcus pneumoniae]; PBP2x [Streptococcus pneumoniae]; penicillin-binding protein [Escherichia coli, Streptococcus pneumoniae, Streptomyces sp. R61, Actinomadura sp. R39]

Adediran, S.A.; Cabaret, D.; Flavell, R.R.; Sammons, J.A.; Wakselman, M.; Pratt, R.F. Synthesis and beta-lactamase reactivity of alpha -substituted phenaceturates (2006), Bioorg. Med. Chem., 14, 7023-7033.
Organisms: Actinomadura sp. R39, Neisseria gonorrhoeae, Streptomyces sp. R61
Substrates and products: 3-carboxyphenyl N-(phenylacetyl)-alpha-methoxyglycinate + H2O -> ? [Neisseria gonorrhoeae, Streptomyces sp. R61, Actinomadura sp. R39]; 3-carboxyphenyl N-(phenylacetyl)-alpha-serinate + H2O -> ? [Neisseria gonorrhoeae, Streptomyces sp. R61, Actinomadura sp. R39]
KM: 0.2 mM for 3-carboxyphenyl N-(phenylacetyl)-alpha-methoxyglycinate [Neisseria gonorrhoeae, Actinomadura sp. R39]; 0.35 mM for 3-carboxyphenyl N-(phenylacetyl)-alpha-serinate [Streptomyces sp. R61]; 0.45 mM for 3-carboxyphenyl N-(phenylacetyl)-alpha-methoxyglycinate [Streptomyces sp. R61]; 0.85 mM for 3-carboxyphenyl N-(phenylacetyl)-alpha-serinate [Actinomadura sp. R39]; 1.8 mM for 3-carboxyphenyl N-(phenylacetyl)-alpha-serinate [Neisseria gonorrhoeae]
kcat: 0.65 s-1 for 3-carboxyphenyl N-(phenylacetyl)-alpha-serinate [Actinomadura sp. R39]; 2.2 s-1 for 3-carboxyphenyl N-(phenylacetyl)-alpha-serinate [Streptomyces sp. R61]; 22 s-1 for 3-carboxyphenyl N-(phenylacetyl)-alpha-serinate [Neisseria gonorrhoeae]; 44 s-1 for 3-carboxyphenyl N-(phenylacetyl)-alpha-methoxyglycinate [Streptomyces sp. R61]; 106 s-1 for 3-carboxyphenyl N-(phenylacetyl)-alpha-methoxyglycinate [Neisseria gonorrhoeae]; 114 s-1 for 3-carboxyphenyl N-(phenylacetyl)-alpha-methoxyglycinate [Actinomadura sp. R39]
pH optimum: 7.5 (kinetic assay) [Streptomyces sp. R61]; 7.7 (kinetic assay) [Actinomadura sp. R39]; 8.5 (kinetic assay) [Neisseria gonorrhoeae]
Temperature optimum: 37 °C (kinetic assay) [Neisseria gonorrhoeae, Streptomyces sp. R61, Actinomadura sp. R39]
Names used: DD-peptidase [Neisseria gonorrhoeae, Streptomyces sp. R61, Actinomadura sp. R39]; PBP3 [Neisseria gonorrhoeae]

Pratt, R.F. Substrate specificity of bacterial DD-peptidases (penicillin-binding proteins) (2008), Cell. Mol. Life Sci., 65, 2138-2155.
Organisms: Bacillus subtilis, Caulobacter vibrioides, Escherichia coli, Haemophilus influenzae, Neisseria gonorrhoeae, Staphylococcus aureus, Streptococcus pneumoniae, Streptomyces sp., Streptomyces sp. K15, Streptomyces sp. R61
Inhibitors (-): beta-lactam [Streptomyces sp.]; Moenomycin [Escherichia coli]
Localisation: membrane [Escherichia coli, Streptococcus pneumoniae]
Application: medicine (bacterial DD-peptidases are still an enticing target for antibacterial agents) [Staphylococcus aureus, Haemophilus influenzae, Bacillus subtilis, Escherichia coli, Neisseria gonorrhoeae, Streptococcus pneumoniae, Streptomyces sp., Caulobacter vibrioides, Streptomyces sp. R61, Streptomyces sp. K15]
Names used: D-alanyl-D-alanine transpeptidase [Staphylococcus aureus, Haemophilus influenzae, Bacillus subtilis, Escherichia coli, Neisseria gonorrhoeae, Streptococcus pneumoniae, Streptomyces sp., Caulobacter vibrioides, Streptomyces sp. R61, Streptomyces sp. K15]; DD-peptidase [Staphylococcus aureus, Haemophilus influenzae, Bacillus subtilis, Escherichia coli, Neisseria gonorrhoeae, Streptococcus pneumoniae, Streptomyces sp., Caulobacter vibrioides, Streptomyces sp. R61, Streptomyces sp. K15]; PBP1a [Escherichia coli]; PBP1b [Escherichia coli]; PBP3 [Neisseria gonorrhoeae, Streptococcus pneumoniae]; PBP4 [Escherichia coli]; PBP4a [Bacillus subtilis]; PBP5 [Escherichia coli]; penicillin-binding protein [Staphylococcus aureus, Haemophilus influenzae, Bacillus subtilis, Escherichia coli, Neisseria gonorrhoeae, Streptococcus pneumoniae, Streptomyces sp., Caulobacter vibrioides, Streptomyces sp. R61, Streptomyces sp. K15]; transpeptidase [Staphylococcus aureus, Haemophilus influenzae, Bacillus subtilis, Escherichia coli, Neisseria gonorrhoeae, Streptococcus pneumoniae, Streptomyces sp., Caulobacter vibrioides, Streptomyces sp. R61, Streptomyces sp. K15]

Cierpucha, M.; Panfil, I.; Danh, T.T.; Chmielewski, M.; Kurzatkowski, W.; Rajnisz, A.; Solecka, J. Synthesis of 3-Substituted-clavams: Antifungal Properties, DD-Peptidase and beta-Lactamase Inhibition (2007), J. Antibiot., 60, 622-632.
Organisms: Saccharopolyspora erythraea
Substrates and products: Nalpha,Neta-diacetyl-L-lysyl-D-alanyl-D-alanine + H2O -> ? (substrate for assay of DD-carboxypeptidase activity)
Inhibitors (-): (3R,5R)-3-(furyl-2')-4-dethia-4-oxa-penam; (3R,5R,6R)-6-methyl-3-(furyl-2')-4-dethia-4-oxa-penam; (3R,5R,6S)-6-methyl-3-(furyl-2')-4-dethia-4-oxa-penam; (3R,5S)-3-(furyl-2')-4-dethia-4-oxa-penam; (3R,5S,6R)-3-benzyloxycarbonyl-6-methyl-4-dethia-4-oxa-penam; (3R,5S,6R)-6-methyl-3-(furyl-2')-4-dethia-4-oxa-penam; (3S,5R)-3-(furyl-2')-4-dethia-4-oxa-penam; (3S,5R,6S)-3-benzyloxycarbonyl-6-methyl-4-dethia-4-oxa-penam; (3S,5R,6S)-6-methyl-3-(furyl-2')-4-dethia-4-oxa-penam; (3S,5S)-3-(furyl-2')-4-dethia-4-oxa-penam; (3S,5S,6R)-6-methyl-3-(furyl-2')-4-dethia-4-oxa-penam
IC50: 1 mM for (3R,5R,6R)-6-methyl-3-(furyl-2')-4-dethia-4-oxa-penam; 1.3 mM for (3S,5R)-3-(furyl-2')-4-dethia-4-oxa-penam; 3 mM for (3S,5S,6R)-6-methyl-3-(furyl-2')-4-dethia-4-oxa-penam; 3.4 mM for (3R,5S,6R)-6-methyl-3-(furyl-2')-4-dethia-4-oxa-penam; 4.5 mM for (3R,5S,6R)-3-benzyloxycarbonyl-6-methyl-4-dethia-4-oxa-penam; 5.4 mM for (3S,5R,6S)-6-methyl-3-(furyl-2')-4-dethia-4-oxa-penam; 6.6 mM for (3R,5S)-3-(furyl-2')-4-dethia-4-oxa-penam; 16 mM for (3S,5R,6S)-3-benzyloxycarbonyl-6-methyl-4-dethia-4-oxa-penam; 25 mM for (3R,5R,6S)-6-methyl-3-(furyl-2')-4-dethia-4-oxa-penam; 28 mM for (3R,5R)-3-(furyl-2')-4-dethia-4-oxa-penam
pH optimum: 8 (DD-carboxypeptidase activity assay)
Temperature optimum: 37 °C (DD-carboxypeptidase activity assay)
Names used: DD-Carboxypeptidase; DD-peptidase; DD-transpeptidase

Okazaki, S.; Suzuki, A.; Komeda, H.; Yamaguchi, S.; Asano, Y.; Yamane, T. Crystal structure and functional characterization of a D-stereospecific amino acid amidase from Ochrobactrum anthropi SV3, a new member of the penicillin-recognizing proteins (2007), J. Mol. Biol., 368, 79-91.
Organisms: Brucella anthropi
Protein: daaA (Q9LCC8) (Ochrobactrum anthropi SV3)
Natural substrates and products: D-amino acid amide + H2O -> D-amino acid + ammonia
Crystal structure: the crystal structures of native D-amino acid amidase and of the D-phenylalanine/D-amino acid amidase complex are determined at 2.1 and at 2.4 A resolution, respectively
Cloning: into the pET15b vector for expression in Escherichia coli cells
Names used: D-amino acid amidase (lacks peptidase activity); DAA

Sauvage, E.; Duez, C.; Herman, R.; Kerff, F.; Petrella, S.; Anderson, J.W.; Adediran, S.A.; Pratt, R.F.; Frere, J.M.; Charlier, P. Crystal structure of the Bacillus subtilis penicillin-binding protein 4a, and its complex with a peptidoglycan mimetic peptide (2007), J. Mol. Biol., 371, 528-539.
Organisms: Bacillus subtilis
Protein: dacC (P39844)
Substrates and products: Nalpha-acetyl-L-Lys-D-Ala-D-Ala + H2O -> ? (substrate is used to detect the hydrolyzing activity of PBP4a)
Crystal structure: the crystal structure of the protein alone is solved at a resolution of 2.1 A, and in complex with D-alpha-aminopymelyl-eta-D-alanyl-D-alanine at a resolution of 2.8 A
Purification: using a Heparin-Sepharose CL-6B column
Names used: PBP4a; penicillin-binding protein 4a

Macheboeuf, P.; Lemaire, D.; Martins, A.D.; Dideberg, O.; Jamin, M.; Dessen, A. Trapping of an acyl-enzyme intermediate in a penicillin-binding protein (PBP)-catalyzed reaction (2008), J. Mol. Biol., 376, 405-413.
Organisms: Streptococcus pneumoniae
Natural substrates and products: low molecular mass PBPs can exert carboxypeptidase and/or endopeptidase activities and play auxiliary roles in the peptidoglycan metabolism process
Substrates and products: the serine protease catalyzes glycosyl transfer, i.e. polymerization of glycan chains, and transpeptidation, i.e. cross-linking of stem peptides, which are essential for peptidoglycan stability in bacterial cell wall synthesis, and for the cell division process, overview; N-acetyl-L-Lys-D-Ala-D-Ala + H2O -> N-acetyl-L-Lys-D-Ala + D-Ala; N-benzoyl-D-Ala + H2O -> benzoate + D-Ala (substrate binding structure)
Inhibitors (-): nitrocefin
Subunits: PBP1b structure analysis, overview
Crystal structure: purified Pbp1b in complex with N-benzoyl-D-Ala or pseudo-substrate N-benzoyl-D-alanylmercaptoacetic acid thioester, hanging drop vapor diffusion method, mixing of 0.001 ml of 6-10 mg/ml protein and 5 mM N-benzoyl-D-alanylmercaptoacetic acid thioester, with 0.001 ml of well solution containing 50 mM HEPES, pH 7.0, 0.8 M (NH4)2SO4, 2.8 M NaCl at 15°C, X-ray difraction structure determination and analysis at 2.5 A resolution, molecular replacement
Names used: PBP; PBP1b; penicillin-binding protein

Maglia, G.; Jonckheer, A.; De Maeyer, M.; Frere, J.M.; Engelborghs, Y. An unusual red-edge excitation and time-dependent Stokes shift in the single tryptophan mutant protein DD-carboxypeptidase from Streptomyces: the role of dynamics and tryptophan rotamers (2008), Protein Sci., 17, 352-361.
Organisms: Streptomyces sp. R61
Variants: W271L (exchanging of tryptophan 271 shows no particular modification of the proteins biophysical and kinetic charcteristics)
Names used: DD-Carboxypeptidase; DD-peptidase

Danh, T.T.; Borsuk, K.; Solecka, J.; Chmielewski, M. An entry to 7-amino- and to 2-ethoxycarbonyl-5-dethia-5-oxa-cephams from 1,3-alkylidene-L-erythritol (2006), Tetrahedron, 62, 10928-10936.
Organisms: Saccharopolyspora erythraea
Substrates and products: Nalpha,Nepsilon-diacetyl-L-lysyl-D-alanyl-D-alanine + H2O -> ? (substrate in DD-carboxypeptidase activity assay)
pH optimum: 8 (DD-carboxypeptidase activity assay)
Temperature optimum: 37 °C (DD-carboxypeptidase activity assay)
Names used: DD-Carboxypeptidase; DD-peptidase

Clarke, T.; Kawai, F.; Park, S.Y.; Tame, J.; Dowson, C.; Roper, D. Mutational analysis of the substrate specificity of Escherichia coli penicillin binding protein 4 (PBP4) (2009), Biochemistry, 48, 2675-2683.
Organisms: Escherichia coli K-12
Protein: dacB (P24228)
Substrates and products: N-acetylmuramoyl-L-alanyl-gamma-D-glutamyl-L-lysyl-D-alanyl-D-alanine + H2O -> N-acetylmuramoyl-L-alanyl-gamma-D-glutamyl-L-lysyl-D-alanine + D-alanine; N-acetylmuramoyl-L-alanyl-gamma-D-glutamyl-meso-2,6-diaminopimelyl-D-alanyl-D-alanine + H2O -> N-acetylmuramoyl-L-alanyl-gamma-D-glutamyl-meso-2,6-diaminopimelyl-D-alanine + D-alanine
KM: 0.0178 mM for N-acetylmuramoyl-L-alanyl-gamma-D-glutamyl-meso-2,6-diaminopimelyl-D-alanyl-D-alanine (mutant R361H); 0.0204 mM for N-acetylmuramoyl-L-alanyl-gamma-D-glutamyl-meso-2,6-diaminopimelyl-D-alanyl-D-alanine (wild type enzyme); 0.0344 mM for N-acetylmuramoyl-L-alanyl-gamma-D-glutamyl-meso-2,6-diaminopimelyl-D-alanyl-D-alanine (mutant F160A); 0.116 mM for N-acetylmuramoyl-L-alanyl-gamma-D-glutamyl-meso-2,6-diaminopimelyl-D-alanyl-D-alanine (mutant Q422S); 0.222 mM for N-acetylmuramoyl-L-alanyl-gamma-D-glutamyl-meso-2,6-diaminopimelyl-D-alanyl-D-alanine (mutant D155A); 0.237 mM for N-acetylmuramoyl-L-alanyl-gamma-D-glutamyl-meso-2,6-diaminopimelyl-D-alanyl-D-alanine (mutant Q422A); 0.401 mM for N-acetylmuramoyl-L-alanyl-gamma-D-glutamyl-meso-2,6-diaminopimelyl-D-alanyl-D-alanine (mutant R361A); 0.675 mM for N-acetylmuramoyl-L-alanyl-gamma-D-glutamyl-L-lysyl-D-alanyl-D-alanine (mutant Q422S); 0.678 mM for N-acetylmuramoyl-L-alanyl-gamma-D-glutamyl-L-lysyl-D-alanyl-D-alanine (mutant Q422A); 0.682 mM for N-acetylmuramoyl-L-alanyl-gamma-D-glutamyl-L-lysyl-D-alanyl-D-alanine (mutant wild type enzyme); 0.712 mM for N-acetylmuramoyl-L-alanyl-gamma-D-glutamyl-L-lysyl-D-alanyl-D-alanine (mutant R361H); 0.744 mM for N-acetylmuramoyl-L-alanyl-gamma-D-glutamyl-L-lysyl-D-alanyl-D-alanine (mutant R361A); 0.913 mM for N-acetylmuramoyl-L-alanyl-gamma-D-glutamyl-L-lysyl-D-alanyl-D-alanine (mutant F160A)
kcat: 2.42 s-1 for N-acetylmuramoyl-L-alanyl-gamma-D-glutamyl-meso-2,6-diaminopimelyl-D-alanyl-D-alanine (mutant R361H); 2.51 s-1 for N-acetylmuramoyl-L-alanyl-gamma-D-glutamyl-L-lysyl-D-alanyl-D-alanine (mutant F160A); 2.68 s-1 for N-acetylmuramoyl-L-alanyl-gamma-D-glutamyl-L-lysyl-D-alanyl-D-alanine (mutant R361H); 2.78 s-1 for N-acetylmuramoyl-L-alanyl-gamma-D-glutamyl-meso-2,6-diaminopimelyl-D-alanyl-D-alanine (mutant R361A); 2.87 s-1 for N-acetylmuramoyl-L-alanyl-gamma-D-glutamyl-L-lysyl-D-alanyl-D-alanine (mutant R361A); 2.91 s-1 for N-acetylmuramoyl-L-alanyl-gamma-D-glutamyl-meso-2,6-diaminopimelyl-D-alanyl-D-alanine (mutant Q422A); 2.97 s-1 for N-acetylmuramoyl-L-alanyl-gamma-D-glutamyl-meso-2,6-diaminopimelyl-D-alanyl-D-alanine (mutant Q422S); 2.98 s-1 for N-acetylmuramoyl-L-alanyl-gamma-D-glutamyl-meso-2,6-diaminopimelyl-D-alanyl-D-alanine (mutant D155A); 3.01 s-1 for N-acetylmuramoyl-L-alanyl-gamma-D-glutamyl-meso-2,6-diaminopimelyl-D-alanyl-D-alanine (mutant F160A); 3.02 s-1 for N-acetylmuramoyl-L-alanyl-gamma-D-glutamyl-L-lysyl-D-alanyl-D-alanine (mutant Q422S); 3.13 s-1 for N-acetylmuramoyl-L-alanyl-gamma-D-glutamyl-L-lysyl-D-alanyl-D-alanine (wild type enzyme); 3.18 s-1 for N-acetylmuramoyl-L-alanyl-gamma-D-glutamyl-L-lysyl-D-alanyl-D-alanine (mutant Q422A); 3.47 s-1 for N-acetylmuramoyl-L-alanyl-gamma-D-glutamyl-meso-2,6-diaminopimelyl-D-alanyl-D-alanine (wild type enzyme)
Variants: D155A (mutant, constructed for the demonstration of the relative importance of residue Asp155); F160A (mutant, constructed for the demonstration of the relative importance of residue Phe160); Q422A (mutant, constructed for the demonstration of the relative importance of residue Gln422); Q422S (mutant, constructed for the demonstration of the relative importance of residue Gln422); R361A (mutant, constructed for the demonstration of the relative importance of residue Arg361); R361H (mutant, constructed for the demonstration of the relative importance of residue Arg361)
pH optimum: 7.6 (activity assay)
Temperature optimum: 37 °C (activity assay)
Cloning: into the vector pET21b
Names used: DD-Carboxypeptidase; LMM-PBP; low molecular mass penicillin binding protein; PBP 4; penicillin binding protein 4; serine-type-D-Ala-D-Ala carboxypeptidase

Shi, Q.; Meroueh, S.O.; Fisher, J.F.; Mobashery, S. Investigation of the mechanism of the cell wall DD-carboxypeptidase reaction of penicillin-binding protein 5 of Escherichia coli by quantum mechanics/molecular mechanics calculations (2008), J. Am. Chem. Soc., 130, 9293-9303.
Organisms: Escherichia coli
Protein: dacA (P0AEB2)
Substrates and products: N-acetyl-D-Ala-D-Ala + H2O -> ?; N-acetyl-D-Ala-D-Ala + H2O -> N-acetyl-D-Ala + D-Ala
Localisation: cytoplasmic membrane (anchored into the outer leaflet of the cytoplasmic membrane)
Names used: DD-Carboxypeptidase; PBP 5; penicillin binding protein 5; zinc D-Ala-D-Ala carboxypeptidase

Sauvage, E.; Powell, A.J.; Heilemann, J.; Josephine, H.R.; Charlier, P.; Davies, C.; Pratt, R.F. Crystal structures of complexes of bacterial DD-peptidases with peptidoglycan-mimetic ligands: the substrate specificity puzzle (2008), J. Mol. Biol., 381, 383-393.
Organisms: Actinomadura sp. R39, Escherichia coli K-12
Protein: dac (P39045) [Actinomadura sp. R39]; dacA (P0AEB2) [Escherichia coli K-12]
Localisation: cell membrane (loosely associated with the cell membrane) [Actinomadura sp. R39]; inner membrane [Escherichia coli K-12]
Crystal structure: the structure in complex with cephalosporin is refined to 1.6 A and with penicillin to 2.0 A [Escherichia coli K-12]; the structure of the R39 DD-peptidase bound to cephalosporin is refined to 2.4 A and the structure with a further peptidoglycan-mimetic ligand is refined to 2.25 A [Actinomadura sp. R39]
Names used: D-alanyl-D-alanine transpeptidase [Actinomadura sp. R39]; DD-peptidase [Actinomadura sp. R39]; PBP 5 [Escherichia coli K-12]; penicillin binding protein 5 [Escherichia coli K-12]

Ghosh, A.S.; Chowdhury, C.; Nelson, D.E. Physiological functions of D-alanine carboxypeptidases in Escherichia coli (2008), Trends Microbiol., 16, 309-317.
Organisms: Escherichia coli
Protein: dacA (P0AEB2)
Localisation: membrane (membrane anchoring)
Molecular weight: 40800 Da; 41300 Da; 43000 Da; 49600 Da
Names used: D-alanine carboxypeptidase; DacD; DD-Carboxypeptidase; DD-CPase; PBP4; PBP5; PBP6

Chowdhury, C.; Nayak, T.R.; Young, K.D.; Ghosh, A.S. A weak DD-carboxypeptidase activity explains the inability of PBP 6 to substitute for PBP 5 in maintaining normal cell shape in Escherichia coli (2010), FEMS Microbiol. Lett., 303, 76-83.
Organisms: Escherichia coli
Natural substrates and products: enzyme removes the terminal D-alanine from the pentapeptide side chains of muramic acid in peptidoglycan
Substrates and products: L-Ala-gamma-D-Glu-L-Lys-D-Ala-D-Ala + H2O -> ? (only substrate of penicillin-binding protein 5, but not of penicillin-binding protein 6); Nalpha,Nepsilon-diacetyl-L-Lys-D-Ala-D-Ala + H2O -> ?
KM: 1.28 mM for Nalpha,Nepsilon-Diacetyl-L-Lys-D-Ala-D-Ala (recombinant PBP 6, in 50 mM Tris-HCl, pH 8.5, at 37°C); 1.38 mM for L-Ala-gamma-D-Glu-L-Lys-D-Ala-D-Ala (recombinant PBP 5, in 50 mM Tris-HCl, pH 8.5, at 37°C); 8.98 mM for Nalpha,Nepsilon-Diacetyl-L-Lys-D-Ala-D-Ala (recombinant PBP 5, in 50 mM Tris-HCl, pH 8.5, at 37°C)
kcat: 0.56 s-1 for Nalpha,Nepsilon-Diacetyl-L-Lys-D-Ala-D-Ala (recombinant PBP 6, in 50 mM Tris-HCl, pH 8.5, at 37°C); 1.41 s-1 for L-Ala-gamma-D-Glu-L-Lys-D-Ala-D-Ala (recombinant PBP 5, in 50 mM Tris-HCl, pH 8.5, at 37°C); 2.7 s-1 for Nalpha,Nepsilon-Diacetyl-L-Lys-D-Ala-D-Ala (recombinant PBP 5, in 50 mM Tris-HCl, pH 8.5, at 37°C)
Function: physiological function (the DD-carboxypeptidase activity of PBP 5 is responsible for maintaining cell shape)
Molecular weight: 39000 Da (purified recombinant PBP 6); 40000 Da (purified recombinant PBP 5)
Cloning: expressed in Escherichia coli BL21 Star cells
Purification: ampicillin-coupled activated CH-Sepharose 4B resin column chromatography
Names used: DD-Carboxypeptidase; DD-CPase; PBP 5 (the DD-carboxypeptidase activity of PBP 5 is higher than that of PBP 6); PBP 6 (the DD-carboxypeptidase activity of PBP 6 is lower than that of PBP 5); penicillin-binding protein

Sarkar, S.K.; Chowdhury, C.; Ghosh, A.S. Deletion of penicillin-binding protein 5 (PBP5) sensitises Escherichia coli cells to beta-lactam agents (2010), Int. J. Antimicrob. Agents, 35, 244-249.
Organisms: Escherichia coli
Protein: strains K-12 and 2443
Substrates and products: Nalpha,Nepsilon-diacetyl-L-Lys-D-Ala-D-Ala + H2O -> Nalpha,Nepsilon-diacetyl-L-Lys-D-Ala + D-alanine
Inhibitors (-): amoxicillin; ampicillin; cefaclor; cefadroxil; cefalexin; cefalothin; penicillin G; piperacillin
Function: malfunction (loss of penicillin-binding protein 5 enhances beta-lactam susceptibility, the observed susceptibilities for ampicillin, piperacillin, amoxicillin, penicillin G, cefadroxil and cefalexin are enhanced by 4fold and for cefalothin and cefaclor the susceptibilities are at least 8fold higher in the mutants)
Cloning: expressed in Escherichia coli BL21(DE3) cells
Purification: ampicillin-affinity chromatography
Names used: DD-Carboxypeptidase; DD-CPase; PBP5; penicillin binding protein 5